Abcb11 (MGI:MGI:1351619)
GO-CAM causal activity model. Organism: Mus musculus.

Other statements:
- Abcb11 (located in apical part of cell (part of intestine)) [direct assay: PMID 15040800]
- Abcb11 (located in apical part of cell (part of liver)) [direct assay: PMID 15040800]
- Abcb11 (located in intercellular canaliculus (part of bile canaliculus)) [direct assay: PMID 23200860]
- Abcb11 (located in intercellular canaliculus (part of liver)) [direct assay: PMID 23200860]
- Abcb11 (located in intercellular canaliculus) [direct assay: PMID 12068294]
- Abcb11 (located in membrane) [direct assay: PMID 11279518]